Deacylation: reactions of human microbiome metabolites

Source: MiMeDB, the Microbial Metabolites Database

Reactions (main precursor => main product):
CL(16:1(11Z)/18:0/18:1(11Z)/20:0) => 2-MLCL(16:1(11Z)/0:0/18:1(11Z)/20:0); enzyme: Cardiolipin-specific deacylase 1, mitochondrial; found in 2 microbes, among them Saccharomyces cerevisiae, Schizosaccharomyces pombe; source RHEA
CL(16:1(11Z)/18:0/18:1(11Z)/20:1(11Z)) => 2-MLCL(16:1(11Z)/0:0/18:1(11Z)/20:1(11Z)); enzyme: Cardiolipin-specific deacylase 1, mitochondrial; found in 2 microbes, among them Saccharomyces cerevisiae, Schizosaccharomyces pombe; source RHEA
CL(16:1(11Z)/18:0/18:1(11Z)/20:1(13Z)) => 2-MLCL(16:1(11Z)/0:0/18:1(11Z)/20:1(13Z)); enzyme: Cardiolipin-specific deacylase 1, mitochondrial; found in 2 microbes, among them Saccharomyces cerevisiae, Schizosaccharomyces pombe; source RHEA
CL(16:1(11Z)/18:0/18:1(9Z)/18:1(11Z)) => 2-MLCL(16:1(11Z)/0:0/18:1(9Z)/18:1(11Z)); enzyme: Cardiolipin-specific deacylase 1, mitochondrial; found in 2 microbes, among them Saccharomyces cerevisiae, Schizosaccharomyces pombe; source RHEA
CL(16:1(11Z)/18:0/18:1(9Z)/18:1(9Z)) => 2-MLCL(16:1(11Z)/0:0/18:1(9Z)/18:1(9Z)); enzyme: Cardiolipin-specific deacylase 1, mitochondrial; found in 2 microbes, among them Saccharomyces cerevisiae, Schizosaccharomyces pombe; source RHEA
CL(16:1(11Z)/18:0/18:1(9Z)/20:0) => 2-MLCL(16:1(11Z)/0:0/18:1(9Z)/20:0); enzyme: Cardiolipin-specific deacylase 1, mitochondrial; found in 2 microbes, among them Saccharomyces cerevisiae, Schizosaccharomyces pombe; source RHEA
CL(16:1(11Z)/18:0/18:1(9Z)/20:1(11Z)) => 2-MLCL(16:1(11Z)/0:0/18:1(9Z)/20:1(11Z)); enzyme: Cardiolipin-specific deacylase 1, mitochondrial; found in 2 microbes, among them Saccharomyces cerevisiae, Schizosaccharomyces pombe; source RHEA
CL(16:1(11Z)/18:0/18:1(9Z)/20:1(13Z)) => 2-MLCL(16:1(11Z)/0:0/18:1(9Z)/20:1(13Z)); enzyme: Cardiolipin-specific deacylase 1, mitochondrial; found in 2 microbes, among them Saccharomyces cerevisiae, Schizosaccharomyces pombe; source RHEA
CL(16:1(11Z)/18:1(11Z)/16:1(11Z)/18:1(11Z)) => 2-MLCL(16:1(11Z)/0:0/16:1(11Z)/18:1(11Z)); enzyme: Cardiolipin-specific deacylase 1, mitochondrial; found in 2 microbes, among them Saccharomyces cerevisiae, Schizosaccharomyces pombe; source RHEA
CL(16:1(11Z)/18:1(11Z)/16:1(11Z)/18:1(9Z)) => 2-MLCL(16:1(11Z)/18:1(11Z)/16:1(11Z)/0:0); enzyme: Cardiolipin-specific deacylase 1, mitochondrial; found in 2 microbes, among them Saccharomyces cerevisiae, Schizosaccharomyces pombe; source RHEA
CL(16:1(11Z)/18:1(11Z)/16:1(9Z)/18:1(11Z)) => 2-MLCL(16:1(11Z)/18:1(11Z)/16:1(9Z)/0:0); enzyme: Cardiolipin-specific deacylase 1, mitochondrial; found in 2 microbes, among them Saccharomyces cerevisiae, Schizosaccharomyces pombe; source RHEA
CL(16:1(11Z)/18:1(11Z)/16:1(9Z)/18:1(9Z)) => 2-MLCL(16:1(11Z)/18:1(11Z)/16:1(9Z)/0:0); enzyme: Cardiolipin-specific deacylase 1, mitochondrial; found in 2 microbes, among them Saccharomyces cerevisiae, Schizosaccharomyces pombe; source RHEA
CL(16:1(11Z)/18:1(11Z)/18:1(11Z)/18:1(11Z)) => 2-MLCL(16:1(11Z)/0:0/18:1(11Z)/18:1(11Z)); enzyme: Cardiolipin-specific deacylase 1, mitochondrial; found in 2 microbes, among them Saccharomyces cerevisiae, Schizosaccharomyces pombe; source RHEA
CL(16:1(11Z)/18:1(11Z)/18:1(11Z)/18:1(9Z)) => 2-MLCL(16:1(11Z)/0:0/18:1(11Z)/18:1(9Z)); enzyme: Cardiolipin-specific deacylase 1, mitochondrial; found in 2 microbes, among them Saccharomyces cerevisiae, Schizosaccharomyces pombe; source RHEA
CL(16:1(11Z)/18:1(11Z)/18:1(11Z)/20:0) => 2-MLCL(16:1(11Z)/0:0/18:1(11Z)/20:0); enzyme: Cardiolipin-specific deacylase 1, mitochondrial; found in 2 microbes, among them Saccharomyces cerevisiae, Schizosaccharomyces pombe; source RHEA
CL(16:1(11Z)/18:1(11Z)/18:1(11Z)/20:1(11Z)) => 2-MLCL(16:1(11Z)/0:0/18:1(11Z)/20:1(11Z)); enzyme: Cardiolipin-specific deacylase 1, mitochondrial; found in 2 microbes, among them Saccharomyces cerevisiae, Schizosaccharomyces pombe; source RHEA
CL(16:1(11Z)/18:1(11Z)/18:1(11Z)/20:1(13Z)) => 2-MLCL(16:1(11Z)/0:0/18:1(11Z)/20:1(13Z)); enzyme: Cardiolipin-specific deacylase 1, mitochondrial; found in 2 microbes, among them Saccharomyces cerevisiae, Schizosaccharomyces pombe; source RHEA
CL(16:1(11Z)/18:1(11Z)/18:1(9Z)/18:1(11Z)) => 2-MLCL(16:1(11Z)/0:0/18:1(9Z)/18:1(11Z)); enzyme: Cardiolipin-specific deacylase 1, mitochondrial; found in 2 microbes, among them Saccharomyces cerevisiae, Schizosaccharomyces pombe; source RHEA
CL(16:1(11Z)/18:1(11Z)/18:1(9Z)/18:1(9Z)) => 2-MLCL(16:1(11Z)/0:0/18:1(9Z)/18:1(9Z)); enzyme: Cardiolipin-specific deacylase 1, mitochondrial; found in 2 microbes, among them Saccharomyces cerevisiae, Schizosaccharomyces pombe; source RHEA
CL(16:1(11Z)/18:1(11Z)/18:1(9Z)/20:0) => 2-MLCL(16:1(11Z)/0:0/18:1(9Z)/20:0); enzyme: Cardiolipin-specific deacylase 1, mitochondrial; found in 2 microbes, among them Saccharomyces cerevisiae, Schizosaccharomyces pombe; source RHEA
CL(16:1(11Z)/18:1(11Z)/18:1(9Z)/20:1(11Z)) => 2-MLCL(16:1(11Z)/0:0/18:1(9Z)/20:1(11Z)); enzyme: Cardiolipin-specific deacylase 1, mitochondrial; found in 2 microbes, among them Saccharomyces cerevisiae, Schizosaccharomyces pombe; source RHEA
CL(16:1(11Z)/18:1(11Z)/18:1(9Z)/20:1(13Z)) => 2-MLCL(16:1(11Z)/0:0/18:1(9Z)/20:1(13Z)); enzyme: Cardiolipin-specific deacylase 1, mitochondrial; found in 2 microbes, among them Saccharomyces cerevisiae, Schizosaccharomyces pombe; source RHEA
CL(16:1(11Z)/18:1(9Z)/16:1(11Z)/18:1(11Z)) => 2-MLCL(16:1(11Z)/0:0/16:1(11Z)/18:1(11Z)); enzyme: Cardiolipin-specific deacylase 1, mitochondrial; found in 2 microbes, among them Saccharomyces cerevisiae, Schizosaccharomyces pombe; source RHEA
CL(16:1(11Z)/18:1(9Z)/16:1(11Z)/18:1(9Z)) => 2-MLCL(16:1(11Z)/0:0/16:1(11Z)/18:1(9Z)); enzyme: Cardiolipin-specific deacylase 1, mitochondrial; found in 2 microbes, among them Saccharomyces cerevisiae, Schizosaccharomyces pombe; source RHEA
CL(16:1(11Z)/18:1(9Z)/16:1(9Z)/18:1(11Z)) => 2-MLCL(16:1(11Z)/18:1(9Z)/16:1(9Z)/0:0); enzyme: Cardiolipin-specific deacylase 1, mitochondrial; found in 2 microbes, among them Saccharomyces cerevisiae, Schizosaccharomyces pombe; source RHEA
CL(16:1(11Z)/18:1(9Z)/16:1(9Z)/18:1(9Z)) => 2-MLCL(16:1(11Z)/18:1(9Z)/16:1(9Z)/0:0); enzyme: Cardiolipin-specific deacylase 1, mitochondrial; found in 2 microbes, among them Saccharomyces cerevisiae, Schizosaccharomyces pombe; source RHEA
CL(16:1(11Z)/18:1(9Z)/18:1(11Z)/18:1(11Z)) => 2-MLCL(16:1(11Z)/0:0/18:1(11Z)/18:1(11Z)); enzyme: Cardiolipin-specific deacylase 1, mitochondrial; found in 2 microbes, among them Saccharomyces cerevisiae, Schizosaccharomyces pombe; source RHEA
CL(16:1(11Z)/18:1(9Z)/18:1(11Z)/18:1(9Z)) => 2-MLCL(16:1(11Z)/0:0/18:1(11Z)/18:1(9Z)); enzyme: Cardiolipin-specific deacylase 1, mitochondrial; found in 2 microbes, among them Saccharomyces cerevisiae, Schizosaccharomyces pombe; source RHEA
CL(16:1(11Z)/18:1(9Z)/18:1(11Z)/20:0) => 2-MLCL(16:1(11Z)/0:0/18:1(11Z)/20:0); enzyme: Cardiolipin-specific deacylase 1, mitochondrial; found in 2 microbes, among them Saccharomyces cerevisiae, Schizosaccharomyces pombe; source RHEA
CL(16:1(11Z)/18:1(9Z)/18:1(11Z)/20:1(11Z)) => 2-MLCL(16:1(11Z)/0:0/18:1(11Z)/20:1(11Z)); enzyme: Cardiolipin-specific deacylase 1, mitochondrial; found in 2 microbes, among them Saccharomyces cerevisiae, Schizosaccharomyces pombe; source RHEA
CL(16:1(11Z)/18:1(9Z)/18:1(11Z)/20:1(13Z)) => 2-MLCL(16:1(11Z)/0:0/18:1(11Z)/20:1(13Z)); enzyme: Cardiolipin-specific deacylase 1, mitochondrial; found in 2 microbes, among them Saccharomyces cerevisiae, Schizosaccharomyces pombe; source RHEA
CL(16:1(11Z)/18:1(9Z)/18:1(9Z)/18:1(11Z)) => 2-MLCL(16:1(11Z)/0:0/18:1(9Z)/18:1(11Z)); enzyme: Cardiolipin-specific deacylase 1, mitochondrial; found in 2 microbes, among them Saccharomyces cerevisiae, Schizosaccharomyces pombe; source RHEA
CL(16:1(11Z)/18:1(9Z)/18:1(9Z)/18:1(9Z)) => 2-MLCL(16:1(11Z)/0:0/18:1(9Z)/18:1(9Z)); enzyme: Cardiolipin-specific deacylase 1, mitochondrial; found in 2 microbes, among them Saccharomyces cerevisiae, Schizosaccharomyces pombe; source RHEA
CL(16:1(11Z)/18:1(9Z)/18:1(9Z)/20:0) => 2-MLCL(16:1(11Z)/0:0/18:1(9Z)/20:0); enzyme: Cardiolipin-specific deacylase 1, mitochondrial; found in 2 microbes, among them Saccharomyces cerevisiae, Schizosaccharomyces pombe; source RHEA
CL(16:1(11Z)/18:1(9Z)/18:1(9Z)/20:1(11Z)) => 2-MLCL(16:1(11Z)/0:0/18:1(9Z)/20:1(11Z)); enzyme: Cardiolipin-specific deacylase 1, mitochondrial; found in 2 microbes; source RHEA
CL(16:1(11Z)/18:1(9Z)/18:1(9Z)/20:1(13Z)) => 2-MLCL(16:1(11Z)/0:0/18:1(9Z)/20:1(13Z)); enzyme: Cardiolipin-specific deacylase 1, mitochondrial; found in 2 microbes, among them Saccharomyces cerevisiae, Schizosaccharomyces pombe; source RHEA
CL(16:1(11Z)/20:0/16:1(11Z)/20:0) => 2-MLCL(16:1(11Z)/0:0/16:1(11Z)/20:0); enzyme: Cardiolipin-specific deacylase 1, mitochondrial; found in 2 microbes, among them Saccharomyces cerevisiae, Schizosaccharomyces pombe; source RHEA
CL(16:1(11Z)/20:0/16:1(9Z)/20:0) => 2-MLCL(16:1(11Z)/0:0/16:1(9Z)/20:0); enzyme: Cardiolipin-specific deacylase 1, mitochondrial; found in 2 microbes, among them Saccharomyces cerevisiae, Schizosaccharomyces pombe; source RHEA
CL(16:1(11Z)/20:1(11Z)/16:1(11Z)/20:1(11Z)) => 2-MLCL(16:1(11Z)/0:0/16:1(11Z)/20:1(11Z)); enzyme: Cardiolipin-specific deacylase 1, mitochondrial; found in 2 microbes, among them Saccharomyces cerevisiae, Schizosaccharomyces pombe; source RHEA
CL(16:1(11Z)/20:1(11Z)/16:1(11Z)/20:1(13Z)) => 2-MLCL(16:1(11Z)/20:1(13Z)/16:1(11Z)/0:0); enzyme: Cardiolipin-specific deacylase 1, mitochondrial; found in 2 microbes, among them Saccharomyces cerevisiae, Schizosaccharomyces pombe; source RHEA
CL(16:1(11Z)/20:1(11Z)/16:1(9Z)/20:1(11Z)) => 2-MLCL(16:1(11Z)/0:0/16:1(9Z)/20:1(11Z)); enzyme: Cardiolipin-specific deacylase 1, mitochondrial; found in 2 microbes, among them Saccharomyces cerevisiae, Schizosaccharomyces pombe; source RHEA
CL(16:1(11Z)/20:1(11Z)/16:1(9Z)/20:1(13Z)) => 2-MLCL(16:1(11Z)/0:0/16:1(9Z)/20:1(11Z)); enzyme: Cardiolipin-specific deacylase 1, mitochondrial; found in 2 microbes, among them Saccharomyces cerevisiae, Schizosaccharomyces pombe; source RHEA
CL(16:1(11Z)/20:1(13Z)/16:1(11Z)/20:1(11Z)) => 2-MLCL(16:1(11Z)/20:1(13Z)/16:1(11Z)/0:0); enzyme: Cardiolipin-specific deacylase 1, mitochondrial; found in 2 microbes, among them Saccharomyces cerevisiae, Schizosaccharomyces pombe; source RHEA
CL(16:1(11Z)/20:1(13Z)/16:1(11Z)/20:1(13Z)) => 2-MLCL(16:1(11Z)/0:0/16:1(11Z)/20:1(13Z)); enzyme: Cardiolipin-specific deacylase 1, mitochondrial; found in 2 microbes, among them Saccharomyces cerevisiae, Schizosaccharomyces pombe; source RHEA
CL(16:1(11Z)/20:1(13Z)/16:1(9Z)/20:1(11Z)) => 2-MLCL(16:1(11Z)/0:0/16:1(9Z)/20:1(13Z)); enzyme: Cardiolipin-specific deacylase 1, mitochondrial; found in 2 microbes, among them Saccharomyces cerevisiae, Schizosaccharomyces pombe; source RHEA
CL(16:1(11Z)/20:1(13Z)/16:1(9Z)/20:1(13Z)) => 2-MLCL(16:1(11Z)/0:0/16:1(9Z)/20:1(13Z)); enzyme: Cardiolipin-specific deacylase 1, mitochondrial; found in 2 microbes, among them Saccharomyces cerevisiae, Schizosaccharomyces pombe; source RHEA
CL(16:1(9Z)/10:0/14:0/14:0) => 2-MLCL(16:1(9Z)/0:0/14:0/14:0); enzyme: Cardiolipin-specific deacylase 1, mitochondrial; found in 2 microbes, among them Saccharomyces cerevisiae, Schizosaccharomyces pombe; source RHEA
CL(16:1(9Z)/12:0(3-OH)/16:1(9Z)/12:0(3-OH)) => 2-MLCL(16:1(9Z)/12:0(3-OH)/16:1(9Z)/0:0); enzyme: Cardiolipin-specific deacylase 1, mitochondrial; found in 2 microbes, among them Saccharomyces cerevisiae, Schizosaccharomyces pombe; source RHEA
CL(16:1(9Z)/12:0/12:0/12:0) => 2-MLCL(16:1(9Z)/0:0/12:0/12:0); enzyme: Cardiolipin-specific deacylase 1, mitochondrial; found in 2 microbes, among them Saccharomyces cerevisiae, Schizosaccharomyces pombe; source RHEA
CL(16:1(9Z)/14:0(3-OH)/16:1(9Z)/14:0(3-OH)) => 2-MLCL(16:1(9Z)/14:0(3-OH)/16:1(9Z)/0:0); enzyme: Cardiolipin-specific deacylase 1, mitochondrial; found in 2 microbes; source RHEA
CL(16:1(9Z)/14:0/14:0/16:1(9Z)) => 2-MLCL(16:1(9Z)/14:0/14:0/0:0); enzyme: Cardiolipin-specific deacylase 1, mitochondrial; found in 2 microbes, among them Saccharomyces cerevisiae, Schizosaccharomyces pombe; source RHEA
CL(16:1(9Z)/14:0/14:0/18:1(9Z)) => 2-MLCL(16:1(9Z)/0:0/14:0/18:1(9Z)); enzyme: Cardiolipin-specific deacylase 1, mitochondrial; found in 2 microbes, among them Saccharomyces cerevisiae, Schizosaccharomyces pombe; source RHEA
CL(16:1(9Z)/14:0/14:0/19:0cycv8c) => 2-MLCL(16:1(9Z)/14:0/14:0/0:0); enzyme: Cardiolipin-specific deacylase 1, mitochondrial; found in 2 microbes, among them Saccharomyces cerevisiae, Schizosaccharomyces pombe; source RHEA
CL(16:1(9Z)/14:0/16:1(9Z)/14:0) => 2-MLCL(16:1(9Z)/0:0/16:1(9Z)/14:0); enzyme: Cardiolipin-specific deacylase 1, mitochondrial; found in 2 microbes, among them Saccharomyces cerevisiae, Schizosaccharomyces pombe; source RHEA
CL(16:1(9Z)/14:0/17:0cycw7c/17:0cycw7c) => 2-MLCL(16:1(9Z)/14:0/17:0cycw7c/0:0); enzyme: Cardiolipin-specific deacylase 1, mitochondrial; found in 2 microbes, among them Saccharomyces cerevisiae, Schizosaccharomyces pombe; source RHEA
CL(16:1(9Z)/14:0/18:1(9Z)/14:0) => 2-MLCL(16:1(9Z)/0:0/18:1(9Z)/14:0); enzyme: Cardiolipin-specific deacylase 1, mitochondrial; found in 2 microbes, among them Saccharomyces cerevisiae, Schizosaccharomyces pombe; source RHEA
CL(16:1(9Z)/14:0/18:1(9Z)/18:1(9Z)) => 2-MLCL(16:1(9Z)/0:0/18:1(9Z)/18:1(9Z)); enzyme: Cardiolipin-specific deacylase 1, mitochondrial; found in 2 microbes, among them Saccharomyces cerevisiae, Schizosaccharomyces pombe; source RHEA
CL(16:1(9Z)/14:0/19:0cycv8c/14:0) => 2-MLCL(16:1(9Z)/14:0/19:0cycv8c/0:0); enzyme: Cardiolipin-specific deacylase 1, mitochondrial; found in 2 microbes, among them Saccharomyces cerevisiae, Schizosaccharomyces pombe; source RHEA
CL(16:1(9Z)/14:0/19:0cycv8c/19:0cycv8c) => 2-MLCL(16:1(9Z)/14:0/19:0cycv8c/0:0); enzyme: Cardiolipin-specific deacylase 1, mitochondrial; found in 2 microbes, among them Saccharomyces cerevisiae, Schizosaccharomyces pombe; source RHEA
CL(16:1(9Z)/15:0/16:1(9Z)/15:0) => 2-MLCL(16:1(9Z)/0:0/16:1(9Z)/15:0); enzyme: Cardiolipin-specific deacylase 1, mitochondrial; found in 2 microbes, among them Saccharomyces cerevisiae, Schizosaccharomyces pombe; source RHEA
CL(16:1(9Z)/15:0cyclo/14:0/15:0cyclo) => 2-MLCL(16:1(9Z)/15:0cyclo/14:0/0:0); enzyme: Cardiolipin-specific deacylase 1, mitochondrial; found in 2 microbes, among them Saccharomyces cerevisiae, Schizosaccharomyces pombe; source RHEA
CL(16:1(9Z)/15:0cyclo/14:0/16:1(9Z)) => 2-MLCL(16:1(9Z)/15:0cyclo/14:0/0:0); enzyme: Cardiolipin-specific deacylase 1, mitochondrial; found in 2 microbes, among them Saccharomyces cerevisiae, Schizosaccharomyces pombe; source RHEA
CL(16:1(9Z)/15:0cyclo/15:0cyclo/14:0) => 2-MLCL(16:1(9Z)/15:0cyclo/15:0cyclo/0:0); enzyme: Cardiolipin-specific deacylase 1, mitochondrial; found in 2 microbes, among them Saccharomyces cerevisiae, Schizosaccharomyces pombe; source RHEA
CL(16:1(9Z)/15:0cyclo/15:0cyclo/17:0cycw7c) => 2-MLCL(16:1(9Z)/15:0cyclo/15:0cyclo/0:0); enzyme: Cardiolipin-specific deacylase 1, mitochondrial; found in 2 microbes, among them Saccharomyces cerevisiae, Schizosaccharomyces pombe; source RHEA
CL(16:1(9Z)/15:0cyclo/15:0cyclo/18:1(9Z)) => 2-MLCL(16:1(9Z)/0:0/15:0cyclo/18:1(9Z)); enzyme: Cardiolipin-specific deacylase 1, mitochondrial; found in 2 microbes, among them Saccharomyces cerevisiae, Schizosaccharomyces pombe; source RHEA
CL(16:1(9Z)/15:0cyclo/15:0cyclo/19:0cycv8c) => 2-MLCL(16:1(9Z)/15:0cyclo/15:0cyclo/0:0); enzyme: Cardiolipin-specific deacylase 1, mitochondrial; found in 2 microbes, among them Saccharomyces cerevisiae, Schizosaccharomyces pombe; source RHEA
CL(16:1(9Z)/15:0cyclo/16:0/16:1(9Z)) => 2-MLCL(16:1(9Z)/0:0/16:0/16:1(9Z)); enzyme: Cardiolipin-specific deacylase 1, mitochondrial; found in 2 microbes, among them Saccharomyces cerevisiae, Schizosaccharomyces pombe; source RHEA
CL(16:1(9Z)/15:0cyclo/16:1(9Z)/14:0) => 2-MLCL(16:1(9Z)/0:0/16:1(9Z)/14:0); enzyme: Cardiolipin-specific deacylase 1, mitochondrial; found in 2 microbes, among them Saccharomyces cerevisiae, Schizosaccharomyces pombe; source RHEA
CL(16:1(9Z)/15:0cyclo/16:1(9Z)/15:0cyclo) => 2-MLCL(16:1(9Z)/15:0cyclo/16:1(9Z)/0:0); enzyme: Cardiolipin-specific deacylase 1, mitochondrial; found in 2 microbes, among them Saccharomyces cerevisiae, Schizosaccharomyces pombe; source RHEA
CL(16:1(9Z)/15:0cyclo/16:1(9Z)/16:0) => 2-MLCL(16:1(9Z)/0:0/16:1(9Z)/16:0); enzyme: Cardiolipin-specific deacylase 1, mitochondrial; found in 2 microbes, among them Saccharomyces cerevisiae, Schizosaccharomyces pombe; source RHEA
CL(16:1(9Z)/15:0cyclo/16:1(9Z)/16:1(9Z)) => 2-MLCL(16:1(9Z)/0:0/16:1(9Z)/16:1(9Z)); enzyme: Cardiolipin-specific deacylase 1, mitochondrial; found in 2 microbes, among them Saccharomyces cerevisiae, Schizosaccharomyces pombe; source RHEA
CL(16:1(9Z)/15:0cyclo/16:1(9Z)/17:0cycw7c) => 2-MLCL(16:1(9Z)/15:0cyclo/16:1(9Z)/0:0); enzyme: Cardiolipin-specific deacylase 1, mitochondrial; found in 2 microbes, among them Saccharomyces cerevisiae, Schizosaccharomyces pombe; source RHEA
CL(16:1(9Z)/15:0cyclo/16:1(9Z)/18:1(9Z)) => 2-MLCL(16:1(9Z)/0:0/16:1(9Z)/18:1(9Z)); enzyme: Cardiolipin-specific deacylase 1, mitochondrial; found in 2 microbes; source RHEA
CL(16:1(9Z)/15:0cyclo/16:1(9Z)/19:0cycv8c) => 2-MLCL(16:1(9Z)/0:0/16:1(9Z)/19:0cycv8c); enzyme: Cardiolipin-specific deacylase 1, mitochondrial; found in 2 microbes, among them Saccharomyces cerevisiae, Schizosaccharomyces pombe; source RHEA
CL(16:1(9Z)/15:0cyclo/17:0cycw7c/15:0cyclo) => 2-MLCL(16:1(9Z)/15:0cyclo/17:0cycw7c/0:0); enzyme: Cardiolipin-specific deacylase 1, mitochondrial; found in 2 microbes, among them Saccharomyces cerevisiae, Schizosaccharomyces pombe; source RHEA
CL(16:1(9Z)/15:0cyclo/17:0cycw7c/16:1(9Z)) => 2-MLCL(16:1(9Z)/15:0cyclo/17:0cycw7c/0:0); enzyme: Cardiolipin-specific deacylase 1, mitochondrial; found in 2 microbes, among them Saccharomyces cerevisiae, Schizosaccharomyces pombe; source RHEA
CL(16:1(9Z)/15:0cyclo/17:0cycw7c/17:0cycw7c) => 2-MLCL(16:1(9Z)/15:0cyclo/17:0cycw7c/0:0); enzyme: Cardiolipin-specific deacylase 1, mitochondrial; found in 2 microbes, among them Saccharomyces cerevisiae, Schizosaccharomyces pombe; source RHEA
CL(16:1(9Z)/15:0cyclo/18:1(9Z)/15:0cyclo) => 2-MLCL(16:1(9Z)/0:0/18:1(9Z)/15:0cyclo); enzyme: Cardiolipin-specific deacylase 1, mitochondrial; found in 2 microbes, among them Saccharomyces cerevisiae, Schizosaccharomyces pombe; source RHEA
CL(16:1(9Z)/15:0cyclo/18:1(9Z)/16:1(9Z)) => 2-MLCL(16:1(9Z)/0:0/18:1(9Z)/16:1(9Z)); enzyme: Cardiolipin-specific deacylase 1, mitochondrial; found in 2 microbes; source RHEA
CL(16:1(9Z)/15:0cyclo/18:1(9Z)/18:1(9Z)) => 2-MLCL(16:1(9Z)/0:0/18:1(9Z)/18:1(9Z)); enzyme: Cardiolipin-specific deacylase 1, mitochondrial; found in 2 microbes, among them Saccharomyces cerevisiae, Schizosaccharomyces pombe; source RHEA